Lycorine (cpd05439) in ModelSEED biochemistry

formula C16H18NO4, charge 1, mass 287.0; SMILES O[C@H]1[C@H]2c3cc4c(cc3C[NH+]3CCC(=C[C@@H]1O)[C@H]23)OCO4; InChIKey XGVJWXAYKUHDOO-DANNLKNASA-O

Synonyms: amarylline; galanthidine; narcissine

KEGG C08532; MetaCyc CPD-19438

Formed in:
- 4'-O-Methylnorbelladine => Lycorine (rxn15737)
- NADPH + O2 + H+ + Caranine => H2O + NADP + Lycorine (rxn42351)